Relations of Homo sapiens PSMB11 in Comparative Toxicogenomics Database, through Pathway Commons
Gene-to-gene relations here were derived automatically, often by joining two papers through a shared chemical. They need not mean that one gene acts on the other.

PSMB11 has its expression controlled by DDIT4-AS1 [PMID 33656867]; LINC01679 [PMID 33656867].
PSMB11 is affected by S-(1,2-dichlorovinyl)-L-cysteine [PMID 35811015]; benzo[a]pyrene [PMID 27901495]; lipopolysaccharide [PMID 35811015]; valproic acid [PMID 29154799, 29201983].